# Arofylline (USAN/INN)
KEGG drug D02985

[Properties]
- Formula: C14H13ClN4O2
- Exact mass: 304.0727
- Mol weight: 304.73

[Efficacy]
- Antiasthmatic, Bronchodilator, Phosphodiesterase IV inhibitor

[Targets]
- PDE4

[Pathways of the targets]
- cAMP signaling pathway (hsa04024)

[Class]
- Respiratory system agent
- DG01616  Xanthine derivative
- DG01609  Xanthine-type bronchodilator

[Classification]
- Drug groups > Respiratory system agent > DG01616  Xanthine derivative > DG01609  Xanthine-type bronchodilator
- Target-based classification of drugs > Enzymes > Hydrolases (EC3) > Phosphodiesterases > PDE4

[Comment]
- Xanthine derivative

[Cross-references]
- CAS: 136145-07-8
- PubChem: 17397141
- LigandBox: D02985
